Organism: Bacillus subtilis subsp. subtilis str. 168
Source: Abasy Atlas
Method: natural decomposition of the regulatory network into locally independent modules

Genes:
- mntA: manganese-binding lipoprotein MntA
- mntB: manganese transport system ATP-binding protein MntB
- mntC: manganese transport system membrane protein MntC
- mntD: manganese transport system membrane protein MntD
- mntH: divalent metal cation transporter MntH
- mntR: transcriptional regulator MntR
- ydfM: transporter
- yeaB: transporter

Regulatory module: Module M35: ion transport
Enriched processes: ion transport (GO:0006811, q = 1.1e-02); cell adhesion (GO:0007155, q = 4.4e-02); metal ion transport (GO:0030001, q = 1.3e-04)
